Ortholog: short-chain 2-methylacyl-CoA dehydrogenase
KEGG ortholog K09478
Symbol: ACADSB
EC: 1.3.8.5

Reactions catalysed
- Butanoyl-CoA + FAD <=> FADH2 + Crotonoyl-CoA (R01175)
- 2-Methylpropanoyl-CoA + Acceptor <=> 2-Methylprop-2-enoyl-CoA + Reduced acceptor (R02661)
- (S)-2-Methylbutanoyl-CoA + Acceptor <=> 2-Methylbut-2-enoyl-CoA + Reduced acceptor (R03172)
- Hexanoyl-CoA + FAD <=> trans-Hex-2-enoyl-CoA + FADH2 (R04751)

Pathways
- Fatty acid degradation (map00071)
- Valine, leucine and isoleucine degradation (map00280)
- Metabolic pathways (map01100)
- Biosynthesis of secondary metabolites (map01110)
- Fatty acid metabolism (map01212)

Diseases
- SBCAD deficiency (H00375)
- Disorders of mitochondrial fatty-acid oxidation (H00525)

Functional classification
- Enzymes > 1. Oxidoreductases > 1.3  Acting on the CH-CH group of donors > 1.3.8  With a flavin as acceptor > 1.3.8.5  short-chain 2-methylacyl-CoA dehydrogenase

Genes in model organisms
- Homo sapiens (human): ACADSB
- Mus musculus (house mouse): Acadsb
- Drosophila melanogaster (fruit fly): CG3902
- Caenorhabditis elegans (nematode): acdh-1, acdh-3, acdh-4
- Rattus norvegicus (rat): Acadsb
- Danio rerio (zebrafish): acadsb

Cross-references
- GO: 0016937

References
- Willard J et al. Cloning of a cDNA for short/branched chain acyl-Coenzyme A dehydrogenase from rat and characterization of its tissue expression and substrate specificity. Arch Biochem Biophys 331:127-33 (1996) PMID:8660691
